A compound

[Properties]
Formula: C37H54O3
Exact mass: 546.4073
Mol weight: 546.82

This compound is 2-Hexaprenyl-6-methoxy-1,4-benzoquinone.
KEGG compound C05803

[Cross-references]
PubChem: 8098
ChEBI: 27752
NIKKAJI: J2.759.731I
